One subsystem of Haecon_GEMv05, a genome-scale metabolic model of Haemonchus contortus: 1658 reactions (part 1 of 2).

Boundary reactions, extracellular, both ways: (3S)-phytanic acid; benzo[a]pyrene; naphthalene; aflatoxin B1; trichloroethene; bromobenzene; 7,12-dimethylbenz[a]anthracene; 4-(n-nitrosomethylamino)-1-(3-pyridyl)-1-butanone; 1-nitronaphthalene; 1,1-dichloroethylene; 1,2-dibromoethane; TAG-extraction; chylomicron; SMCFA-blood-pool; propanoate; butyrate; valeric acid; hexanoic acid; heptylic acid; octanoic acid; nonanoic acid; decanoic acid; undecylic acid; NEFA blood pool in; glucose; linoleate; linolenate; (3R)-phytanic acid; histidine; isoleucine; leucine; lysine; methionine; phenylalanine; threonine; tryptophan; valine; H2O; O2; VLDL; HDL; LDL; chylomicron remnant; VLDL remnant; HDL remnant; LDL remnant; NEFA blood pool out; CO2; alanine; asparagine; glutamine; tyrosine; cysteine; arginine; glycine; proline; serine; aspartate; glutamate; Pi; NH3; sulfate; urate; Fe2+; Na+; HCO3-; H+; zinc; K+; Ca2+; choline; ethanolamine; glycerol; acetate; ornithine; sulfite; phospholipids extracellular pool; methylimidazoleacetic acid; 4-aminobutyrate; dopamine; noradrenaline; 5-hydroxy-L-tryptophan; adrenaline; Fe3+; D-aspartate; D-alanine; ethanol; 5-formyl-THF; PNP; lactose; H2S; 1-methylnicotinamide; thiamin-P; thiamin-PPP; heme; dihydroneopterin; biotin; biocytin; heparan sulfate proteoglycan; keratan sulfate I; keratan sulfate I, degradation product 1; keratan sulfate II (core 2-linked); keratan sulfate II (core 4-linked); chondroitin sulfate A (GalNAc4S-GlcA) proteoglycan; chondroitin sulfate B - dermatan sulfate (IdoA2S-GalNAc4S) proteoglycan; chondroitin sulfate C (GalNAc6S-GlcA) proteoglycan; chondroitin sulfate D (GlcNAc6S-GlcA2S) proteoglycan; chondroitin sulfate E (GalNAc4,6diS-GlcA) proteoglycan; hyaluronate; hyaluronan biosynthesis, precursor 1; de-Fuc form of PA6; PA6; n2m2nmasn; sialyl-Tn antigen; disialyl-T antigen; estradiol-17beta 3-glucuronide; LPL; sarcosine; acetoacetate; pyruvate; (R)-3-hydroxybutanoate; L-lactate; D-lactate; mannose; xylitol; fructose; galactose; ADP-ribose; nicotinate; riboflavin; pyridoxine; pantothenate; folate; retinol; iodide; nitrite; chloride; alpha-tocopherol; alpha-tocotrienol; gamma-tocopherol; gamma-tocotrienol; ITP; dITP; hemoglobin; ascorbate; thiamin; hydrogen-cyanide; homoserine; lepidimoide; leukotriene F4.

Boundary reactions, extracellular, both ways: malonate; oxalate; chitin-component; lipoic acid; glucosamine; selenate; 2-acetyl-1-alkyl-sn-glycero-3-phosphocholine; 1-organyl-2-lyso-sn-glycero-3-phosphocholine; citrulline; apoC-lys; D-xylose; glycophosphatidylinositol-(GPI)-anchored-protein-precursor; 10-formyl-THF; 10-formyl-THF-glu(5); 10-formyl-THF-glu(6); 10-formyl-THF-glu(7); fatty acid pool; 13-cis-retinoyl-glucuronide; 24R,25-dihyoxyvitamin D2; (24R)-24,25-dihydroxycalciol; 4-nitrocatechol; 25-hydroxyvitamin D2; calcidiol; 2-hydroxybutyrate; 2-methylcitrate; 3,4-dihydroxyphenylethyleneglycol; L-dopa; cGMP; L-3-amino-isobutanoate; D-3-amino-isobutanoate; 4-hydroxy-debrisoquine; 4-hydroxyphenylacetate; isocaproic-aldehyde; 4-hydroxy-tolbutamide; 4-nitrophenyl-sulfate; 4-pyridoxate; 5-alpha-dihydrotestosterone; 5alpha-dihydrotestosterone-glucuronide; 5alpha-dihydrotestosterone-sulfate; pentaglutamyl-folate(DHF); 5-hydroxy-omeprazole; 5-methyl-THF; pentaglutamyl-folate(THF); hexaglutamyl-folate(DHF); 6beta-hydroxytestosterone; hexaglutamyl-folate(THF); heptaglutamyl-folate(DHF); heptaglutamyl-folate(THF); L-arabitol; acetaldehyde; acetone; type III A glycolipid; type IIIAb; N-acetylglucosamine; acetylcholine; sialyl(1,3)-sialyl(2,6)-galactosylgloboside; sialyl(2,3)-sialyl(2,6)-galactosylgloboside; 3,8-LD1; disialylgalactosylgloboside; VI3NeuAc-nLc6Cer; adenine; adenosine; ADP; ADP-ribose-2-phosphate; etiocholan-3alpha-ol-17-one 3-glucuronide; 1-alkyl-2-lysoglycerol-3-phosphocholine; AKG; beta-alanine; aldosterone; AMP; androsterone; androsterone-glucuronide; antipyrine; alpha-pinene-oxide; (+)-alpha-pinene; 20alpha-hydroxy-4-pregnen-3-one; aquacob(III)alamin; L-arabinose; bilirubin-bisglucuronoside; bilirubin-monoglucuronoside; bilirubin; cAMP; beta-carotene; (-)-trans-carveol; calcitroic acid; cys-gly; cholate; glycocholate; taurocholate; glycochenodeoxycholate; taurochenodeoxycholate; cholesterol; citrate; CMP; CO; coumarin; creatine; cytosine; L-carnitine; cortisol; corticosterone; cytidine; deoxycytidine; deoxyadenosine; 5-deoxyadenosine; debrisoquin; deoxyguanosine; dehydroascorbic acid; dehydroepiandrosterone sulfate; dihydrofolate; digalactosylceramidesulfate; deoxyinosine; edaravone; 2,6-dimethylheptanoyl-carnitine; dopamine-3-O-sulfate; deoxyribose; deoxyuridine; aflatoxin B1-exo-8,9-epoxide; ebastine; hydroxylated-ebastine; estradiol-17beta; 16-glucuronide-estriol; estrone-glucuronide; estrone 3-sulfate; formate; III3Fuc-nLc6Cer; glycolipid; fucacgalfucgalacglcgalgluside heparan sulfate; IV3NeuAc,III3Fuc-nLc4Cer; IV3Neu5Ac,III4Fuc-Lc4Cer; fucfuc132galacglcgal14acglcgalgluside heparan sulfate; fucfucfucgalacglc13galacglcgal14acglcgalgluside heparan sulfate; fucfucfucgalacglcgal14acglcgalgluside heparan sulfate; lacto-N-fucopentaosyl-III-ceramide; fucgalfucgalacglcgalgluside heparan sulfate; fucosyl-galactosylgloboside; 6-deoxy-L-galactose; gal-glcnac-gal-globoside; galfuc12gal14acglcgalgluside heparan sulfate; galfucgalacglcgal14acglcgalgluside heparan sulfate; galgalfucfucgalacglcgalacglcgal14acglcgalgluside heparan sulfate; galgalgalthcrm heparan sulfate; globoside; GD1beta; (5-L-glutamyl)-L-amino acid; GD1c; GDP; betaine; glycerate; GMP.

Boundary reactions, extracellular, both ways: GP1c; GP1calpha; GQ1b; GQ1balpha; guanosine; GT1a; GSSG; GSH; GTP; guanine; H2O2; 4-hydroxy-17beta-estradiol; umbelliferone; 6-hydroxypaclitaxel; hypoxanthine; IDP; IMP; inositol; inosine; cystine; leukotriene A4; leukotriene B4; leukotriene C4; LTD4; leukotriene E4; limonene; maltose; maltotriose; methanol; L-metanephrine; 3-mercaptolactate-cysteine-disulfide; methylglyoxal; NAD+; NADP+; nicotinamide; nifedipine; hydroxy-nifedipine; NO; norepinephrine sulfate; O2-; 9-O-acetylated-GD3; 9-O-acetylated-GT3; hydroxide; omeprazole; (1R,2S)-naphthalene 1,2-oxide; [protein]-L-lysine; perillyl alcohol; phenylacetylglutamine; phylloquinone; progesterone; D-proline; prostaglandin D2; prostaglandin E1; prostaglandin E2; prostaglandin F2alpha; pyridoxamine; pyridoxal; ribitol; retinoate; retinoyl-glucuronide; ribose; D-serine; (S)-3-sulfolactate; sphingosylphosphorylcholine; sphinganine-1-phosphate; sphingosine-1-phosphate; serotonin; starch structure 1; starch structure 2; succinate; sucrose; D-tagatose; taurine; paclitaxel; thiocyanate; THF; thymine; thymidine; thyroxine; tolbutamide; trehalose; triiodothyronine; 3,5,3-triiodothyronine-4-sulfate; testosterone; testosterone glucuronide; testosterone sulfate; thiosulfate; thromboxane A2; tyramine-O-sulfate; UDP; UMP; uracil; urea; uridine; UTP; vitamin D2; vitamin D3; 12-hydroxydodecanoic acid; 14-hydroxytetradecanoic acid; 16-hydroxyhexadecanoic acid; 19-hydroxytestosterone; galactosylglycerol; maltodecaose; phenylacetylglycine; XTP; itaconate; estriol; etiocholanolone; D-ornithine; D-arginine; ADP-glucose; ADP-mannose; D-ribulose; creatinine; glucose-1,6-bisphosphate; hyodeoxycholate; glycodeoxycholate; L-iduronic acid; 4-nitrophenyl-phosphate; 5-L-gamma-glutamyl; agmatine; D-glucitol; G00022; G00032; G00086; N-acetyl-D-mannosamine; orotate; pyridoxal-phosphate; spermine dialdehyde; xanthurenate; homovanillate; G00040; G00079; G00082; G00083; V3(NeuAc)2-Gb5Cer; n5m2masn; coproporphyrin I; coproporphyrin III; gpi_sig; dgpi_prot heparan sulfate; dem2emgacpail_prot heparan sulfate; glcnac-alpha-1,4-core 2; 3-deoxy-D-glycero-D-galacto-2-nonulosonic acid; eumelanin; core 5; core 7; core 8; mem2emgacpail_prot heparan sulfate; 4-hydroxyretinoic acid.

Boundary reactions, extracellular, both ways: m3gacpail_prot heparan sulfate; spermine; dolichol; glycogen; albumin; 1-Acyl Phosphoglycerol; Fatty Acid 9-Cis-Retinol; adrenic acid; eicosanoate; arachidonate; ATP; Beta-Tocopherol; DPA; ceramide-1P pool; DHA; 1,2-diacylglycerol-LD-TAG pool; (4Z,7Z,10Z,13Z,16Z)-DPA; dihomo-gamma-linolenate; omega-3-arachidonic acid; elaidate; Ley Glycolipid; Leb Glycolipid; (S)-Glycerate; glycogenin G4G7; Glycogen, Structure 4 (Glycogenin-1,6-{2[1,4-Glc], [1,4-Glc]}); Glycogen, Structure 5 (Glycogenin-2[1,4-Glc]); palmitate; palmitolate; cerotic acid; histamine; margaric acid; lignocerate; (6Z,9Z)-octadecadienoic acid; gamma-linolenate; 2-lysolecithin pool; 1-acylglycerol-3P pool; nervonic acid; stearate; oleate; PC-LD pool; PE-LD pool; PG-CL pool; PS-LD pool; pentadecylic acid; retinyl-ester; 9-cis-retinol; 11-cis-retinol; stearidonic acid; TAG-VLDL pool; (6Z,9Z,12Z,15Z,18Z,21Z)-THA; (9Z,12Z,15Z,18Z,21Z)-TPA; (6Z,9Z,12Z,15Z,18Z)-TPA; (9Z,12Z,15Z,18Z)-TTA; EPA; myristic acid; cis-vaccenic acid; Cholesterol Ester; cholesterol-ester pool; cholest-5-ene-3beta,7alpha,24(S)-triol; cholest-5-ene-3beta,7alpha,25-triol; cholest-5-ene-3beta,7alpha,27-triol; 4-aminobutanal; 6-[(1S,2R)-1,2-dihydroxy-3-triphosphooxypropyl]-7,8-dihydropterin; CTP; dGMP; dGTP; glycerone; DHAP; dTMP; dTTP; FAD; formaldehyde; glucose-1-phosphate; isomaltose; 3-keto-beta-D-galactose; lactose-6-phosphate; 3-ketolactose; gamma-glutamyl-beta-cyanoalanine; uroporphyrinogen I; coproporphyrinogen I; gamma-glutamyl-3-aminopropiononitrile; GM2; GM1; PRPP; UDP-glucose; prostaglandin H2; prostaglandin I2; CDP; dTDP; L-3-cyanoalanine; antichymotrypsin; antitrypsin; apoA1; fibrinogen; haptoglobin; plasminogen; prothrombin; [apotransferin]; chitobiose; taurolithocholate; glycolithocholate; tauroursodeoxycholate; glycoursodeoxycholate; sulfochenodeoxycholate; Gm4-Pool; glutathionyl-leukotriene C4; S-glutathionyl-2-4-dinitrobenzene; S-glutathionyl-ethacrynic acid; lithocholate; ursodeoxycholate; sulfoglycolithocholate; sulfotaurolithocholate; reverse triiodthyronine; prostaglandin A1; prostaglandin A2; prostaglandin B1; prostaglandin B2; prostaglandin C1; prostaglandin C2; prostaglandin D1; prostaglandin D3; prostaglandin E3; prostaglandin F1alpha; prostaglandin F2beta; prostaglandin G2; malonyl-CoA; eicosanoyl-CoA; CoA; 3-oxodocosanoyl-CoA; spermine monoaldehyde; spermidine monoaldehyde 2; spermidine dialdehyde; hypothiocyanite; spermidine monoaldehyde 1; maltopentaose; beta-casomorphin; beta-casomorphin (1-6); neocasomorphin; neocasomorphin (1-5); apelin-13; apelin-(1-12); maltoheptaose; maltononaose; Cyanosulfurous Acid Anion; Cyanate; 2,3-cyclic-UMP; 3-UMP; kinetensin; kinetensin 1-7; kinetensin 1-8.

Boundary reactions, extracellular, both ways: neuromedin N; neuromedin N(1-4); kinetensin 1-3; kinetensin 4-8; N-acetyl-seryl-aspartyl-lysyl-proline; N-acetyl-seryl-aspartate; lysyl-proline; hypochlorite; nitryl-chloride; gamma-CEHC-glucuronide; gamma-carboxyethyl-hydroxychroman; UDP-galactose; ceramide pool; D-galactosyl-N-acylsphingosine; alloxan; CDP-ethanolamine; 1,2-Diacyl-Sn-Glycerol (Didodecanoyl, N-C12:0); alpha-CEHC-glucuronide; 3-carboxy-alpha-chromanol; hepoxilin A3; 3-Hydroxy Butyryl Carnitine; 3-Hydroxydodecanoylcarnitine; 3-Hydroxydecanoylcarnitine; 3-Hydroxyhexadecenoylcarnitine; 3-Hydroxyhexadecanoylcarnitine; 3-Hydroxy-Isovaleryl Carnitine; 3-Hydroxyoctadecadienoylcarnitine; 3-Hydroxyoctadecanoyl Carnitine; 3-Hydroxy-Octadecenoyl Carnitine; 3-Hydroxy-Tetradecanoyl Carnitine; 3-Hydroxy Tetradecenoyl-7-Carnitine; 3-Hydroxy Trans7,10-Hexadecadienoyl Carnitine; 3-Hydroxy Trans5,8Tetradecadienoyl Carnitine; Decenoyl Carnitine; Decanoyl Carnitine; Sebacoyl Carnitine; Dodecanedioyl Carnitine; Hexadecanedioic Acid Mono-L-Carnitine Ester; malonyl-carnitine; O-butanoylcarnitine; Succinyl Carnitine; Tiglyl Carnitine; Glutaryl Carnitine; Hexanoyl Carnitine; Adipoyl Carnitine; Octenoyl Carnitine; L-octanoylcarnitine; Suberyl Carnitine; Dodecenoyl Carnitine; dodecanoylcarnitine; Decadienoyl Carnitine; cis-erucic acid; behenic acid; Docosanedioicacid; Isovaleryl Carnitine; Tetradecadienoyl Carnitine; Tetradecenoyl Carnitine; trans-4-hydroxy-L-proline; cobamide-coenzyme; D-alanyl-D-alanine; Beta-Glucans; carnosine; 3alpha,12alpha-dihydroxy-5beta-cholanate; Beta Glucan-Glycocholate Complex; Beta Glucan-Taurocholic Acid Complex; Beta Glucan-Taurodeoxycholic Acid Complex; Glycyl-Glycine; Glycylsarcosine; Gums; Guar Gum-Deoxyxholic Acid Complex; Guar Gum-Glycocholate Complex; Guar Gum-Taurocholic Acid Complex; Leucyl-Glycine; Leucylleucine; Pectin; Pectin-Deoxycholic Acid Complex; Pectin-Glycocholate Complex; Pectin-Taurocholic Acid Complex; Psyllium; Psillium-Glycocholic Acid Complex; Psyllium-Taurocholic Acid Complex; Psyllium-Taurodeoxycholic Acid Complex; S-Sulfo-L-Cysteine; taurodeoxycholate; cysteamine; dephospho-CoA; FMN; hypotaurine; phosphopantetheine; pantetheine; ubiquinone; ubiquinol; 4-hydroxyphenylpyruvate; 3-methyl-2-oxobutyrate; 2-oxo-3-methylvalerate; 4-methyl-2-oxopentanoate; 5-methylthioadenosine; 5-oxoproline; SAH; AICAR; anthranilate; N-carbamoyl-L-aspartate; 2-phospho-D-glycerate; 5-hydroxyindoleacetate; 3-ureidopropionate; phosphocholine; L-cystathionine; dCMP; dimethylglycine; ethanolamine-phosphate; sn-glycerol-3-PC; glyceraldehyde; guanidinoacetate; homocysteine; isocitrate; 4-hydroxy-2-quinolinecarboxylic acid; L-2-aminoadipate; kynurenine; PEP; quinolinate; xanthosine-5-phosphate; xanthosine; 3-phospho-D-glycerate; 3-hydroxyanthranilate; UDP-glucuronate; 3-hydroxy-L-kynurenine; nicotinate ribonucleotide; orotidine-5-phosphate; sn-glycerol-3-phosphate; argininosuccinate; O-acetylcarnitine; O-propanoylcarnitine; (6Z,9Z)-octadecadienoylcarnitine; octadecenoylcarnitine(5); stearoylcarnitine; L-palmitoylcarnitine; palmitoleoyl-carnitine; 3-Methyl-Thio-Propionate; 8,9-EET; 12(S)-HPETE; 15(S)-HPETE; 15-Keto-Prostaglandin F2A; 21-hydroxypregnenolone; 2-oxoadipate; 4-hydroxyphenyllactate; 3-hydroxyisobutyrate; hydracrylate; 3-(3-Hydroxy-Phenyl)Propionate Hydroxy Derivative Glucuronide; 3-Methylhistidine; 3-ureidoisobutyrate.

Boundary reactions, extracellular, both ways: 4-acetamidobutanoate; gamma-butyrobetaine; dihydrothymine; 5,6-Dihydrouracil; 5(S)-HPETE; provitamin D3; Acetyl-Glycine; Acetyl-L-Lysine; N-acetylornithine; Acetyl-Threonine; Adipic Acid; 2-Hydroxyadipic Acid; SAM; 19-Hydroxyandrost-4-Ene-3,17-Dione; O-Arachidonoyl Ethanolamine; biliverdin; (S)-2-aminobutanoate; N-acetylmethionine; 13(S)-HPODE; 5(S)-HETE; prostaglandin J2; lipoxin A4; lipoxin B4; anandamide; 5,6-EET; 11,12-EET; 14,15-EET; 9(10)-EpOME; 12(13)-EpOME; 6-oxo-prostaglandin F1alpha; 5beta-cholestane-3alpha,7alpha,12alpha,24s,25-pentol; 8-Dehydrocholesterol; N-acetyl-L-alanine; N-acetyl-L-asparagine; beta-hydroxy-beta-methylbutyrate; 3-O-methyldopa; 6-trans-LTB4; 15(S)-HETrE; Cis,Cis-11,14-Eicosadienoic Acid; 15-deoxy-PGD2; androsterone sulfate; 5,12,20-TriHETE; 15(S)-HEPE; leukotriene B5; 14,15-DiHETE; cortisone; C12:0-Ethanolamide, Didecanoyl Ethanolamide; Dihomo-Gamma-Linolenoyl Ethanolamide; Docosahexaenoyl Ethanolamide; Docosatetraenoyl Ethanolamide (22:4, Delta 7, 10, 13, 16); Dodecanedioic Acid; (9E)-octadecenoylcarnitine; N-formimino-L-glutamate; methylmalonate; Heptadecanoyl Thanolamide (C17:0); Hexadecenoyl Ethanolamide, C16:1-Ethanolamide (Delta 9); Hexadecanediocacid; homogentisate; homocarnosine; Homocitrulline; hexanoyl-CoA; 20-COOH-LTB4; 20-OH-LTB4; Linoleoyl Ethanolamide; linoleic-carnitine; L-pipecolate; lathosterol; 1-Arachidonoyl Glycerol; 1-Linoleoylglycerol; 1-Oleoylglycerol; 1-Palmitoylglycerol; 1-Stearoylglycerol; (R)-mevalonate; inositol-1-phosphate; N-acetyl-L-aspartate; N-(omega)-hydroxyarginine; Oleoyl Ethanolamide; 1-Arachidonoylglycerophosphoinositol; 1-Palmitoylglycerophosphoinositol; 1-Stearoylglycerophosphoinositol; 2-Linoleoylglycerophosphocholine; 2-Oleoylglycerophosphocholine; 2-Palmitoylglycerophosphocholine; 2-Stearoylglycerophosphocholine; 1-Arachidonoyl-Glycero-3-Phosphocholine; 1-Docosahexaenoylglycerophosphocholine; 1-Eicosadienoylglycerophosphocholine (Delta 11,14); 1-Eicosatrienoylglycerophosphocholine (Delta 11, 14, 17); 1-Heptadecanoylglycerophosphocholine; 1-Linoleoylglycerophosphocholine (Delta 9,12); 1-Myristoylglycerophosphocholine; 1-Pentadecanoylglycerophosphocholine, Sn1-Lpc (15:0); 1-Octadeca-Trienoylglycerophosphocholine, Sn1-Lpc (18:3, Delta 9, 12, 15); 1-Octadeca-Trienoylglycerophosphocholine, Sn1-Lpc (18:3, Delta 6, 9, 12); 1-Nonadecanoylglycerophosphocholine, Sn1-Lpc (19:0); 1-Eicosenoylglycerophosphocholine (Delta 11) ,Sn1-Lpc (20:1); 1-Dihomo-Linolenoylglycerophosphocholine (20:3, Delta 8, 11, 14), Lysopc A C20:3; 1-Eicosatetraenoylglycerophosphocholine (Delta 8, 11, 14, 17), Sn1-Lpc (20:4); 1-Eicosapentenoylglycerophosphocholine (Delta 5, 8, 11, 14, 17), Sn1-Lpc (20:5); 1-Docosatetraenoylglycerophosphocholine (Delta 7, 10, 13, 16), Sn1-Lpc (22:4); 1-Docosapentenoylglycerophosphocholine (Delta 7, 10, 13, 16, 19), Sn1-Lpc (22:5)-W3; 1-Docosapentenoylglycerophosphocholine (Delta 4, 7, 10, 13, 16), Sn1-Lpc (22:5)-W6; 1-Docosahexenoylglycerophosphocholine (Delta 4, 7, 10, 13, 16, 19), Sn1-Lpc (22:6); 1-Lignocericylglycerophosphocholine (24:0), Lysopc A C24; Lysopc A C26:1 (Delta 5); Lysopc A C28:0; Lysopc A C28:1 (Delta 5); 1-Oleoylglycerophosphocholine (Delta 9); 1-Palmitoylglycerophosphocholine; 1-Palmitoleoylglycerophosphocholine (Delta 9); 1-Stearoylglycerophosphocholine; L-hydroxylysine; 1-Didecanoylglycerophosphoethanolamine (C12:0 Pe); 1-Tridecanoylglycerophosphoethanolamine (C13:0 Pe); 1-Myristoylglycerophosphoethanolamine (C14:0 Pe); 1-Pentadecanoylglycerophosphoethanolamine (C15:0 Pe); 1-Hexadecenoylglycerophosphoethanolamine (C16:1 Pe, Delta 9); 1-Heptadecanoylglycerophosphoethanolamine (C17:0 Pe); 1-Eicosatrienoylglycerophosphoethanolamine (Delta 11, 14, 17), Lpe (20:3); 1-Docosatetraenoyglycerophosphoethanolamine (22:4, Delta 7, 10, 13, 16); 1-Docosahexenoylglyceroethanolamine (Delta 4, 7, 10, 13, 16, 19), Lpe (22:6); 2-Linoleoylglycerophosphoethanolamine; 1-Arachidonoyl-Sn-Glycero-3-Phosphoethanolamine; 1-Dihomo-Linolenoylglycerophosphoethanolamine (20:3, Delta 8, 11, 14); 1-Linoleoylglycerophosphoethanolamine (Delta 9,12); Pentadecanoyl Thanolamide (C15:0); 1-Oleoylglycerophosphoethanolamine (Delta 9); 1-Palmitoylglycerophosphoethanolamine; 1-Stearoylglycerophosphoethanolamine; Palmitoylethanolamide; saccharopine; Sebacicacid; Sm (D18:0/24:1), Sphingomyelin; Sm (D18:1/14:0), Sphingomyelin; Sm (D18:1/15:0), Sphingomyelin; Sm (D18:1/16:0), Sphingomyelin; Sm (D18:1/16:1), Sphingomyelin; Sm (D18:1/17:0), Sphingomyelin; Sm (D18:1/18:0), Sphingomyelin; Sm (D18:1/18:1), Sphingomyelin; Sm (D18:1/20:0), Sphingomyelin; Sm (D18:1/20:1), Sphingomyelin; Sm (D18:1/21:0), Sphingomyelin; Sm (D18:1/22:0), Sphingomyelin; Sm (D18:1/22:1), Sphingomyelin; Sm (D18:1/23:0), Sphingomyelin; Sm (D18:0/24:0), Sphingomyelin; Sm (D18:0/25:0), Sphingomyelin; Stearoyl Ethanolamide; Suberic Acid.

Boundary reactions, extracellular, both ways: Cia-5,8, Tetradecadienoic Acid; C14:0-Ethanolamide, Tetradecanoyl Ethanolamide; threonate; N6,N6,N6-trimethyl-L-lysine; Tridecanoyl Thanolamide (C13:0); tetradecenoylcarnitine(5); thromboxane B2; urocanate; 10-HETE; 1-Vaccenoyl-Cholesterol, Cholesterol-Ester (18:1, Delta 11); 1-Linoleoyl-Cholesterol, Cholesterol-Ester (18:2, Delta 9, 12); 1-Gamma-Linolenoyl-Cholesterol, Cholesterol-Ester (18:3, Delta 6, 9, 12); Cholesteryl Arachidonate, Cholesterol-Ester (20:4, Delta 5,8,11,14); 1-Timnodnoyl-Cholesterol, Cholesterol-Ester (20:5, Delta 5,8,11,14,17); Cholesteryl Docosahexanoate, Cholesterol-Ester (22:6, Delta 4,7,10,13,16,19); Acetyl Isoleucine (Chemspider Id: 9964364); N-Acetylleucine; Acetylhomoserine; Phenylacetylglycine_phacgly; 3-(3-Hydroxy-Phenyl)Propionate; 3-methoxytyramine; 5-aminolevulinate; D-Arabitol; N-acetyl-L-glutamate; allantoin; cis-gondoic acid; lauric acid; Glycerol 2-Phosphate; glycolate; L-cysteate; OAA; phenylacetate; Phenyllactate; 3-phosphoserine; (9E)-tetradecenoic acid; 3-Hydroxycinnamic Acid; 3-Hydroxyphenylpropionic Acid (3-Hppa); hippurate; benzoate; P-Cresol; P-Cresol Sulfate; Indoxyl Sulfate; normetanephrine; 16alpha-hydroxyestrone; retinal; maltotetraose; L-Prolinylglycine; dihydrobiopterin; tetrahydrobiopterin; Alanyl-Arginyl-Cysteine; Alanyl-Arginyl-Glycine; Alanyl-Asparaginyl-Leucine; Alanyl-Glycyl-Lysine; Alanyl-Histidyl-Alanine; Alanyl-Lysine-Threonine; Arginyl-Alanyl-Alanine; Arginyl-Alanine-Phenylalanine; Arginyl-Alanyl-Threonine; Arginyl-Arginine; Arginyl-Arginyl-Lysine; Arginyl-Arginyl-Metheonine; Arginyl-Cystinyl-Glycine; Arginyl-Cystinyl-Serine; Arginyl-Glutamyl-Glutamate; Arginyl-Glutamyl-Proline; Arginyl-Glycyl-Glycine; Arginyl-Histidyl-Threonine; Arginyl-Leucyl-Phenylalanine; Arginyl-Lysyl-Aspartate; Arginyl-Phenylalanine-Arginine; Arginyl-Prolyl-Methionine; Arginyl-Prolyl-Threonine; Arginyl-Seryl-Serine; Arginyl-Tyrosyl-Valine; Arginyl-Valyl-Cysteine; Arginyl-Valyl-Tryptophan; Asparaginyl-Asparaginyl-Arginine; Asparaginyl-Cysteinyl-Cysteine; Asparaginyl-Methionyl-Proline; Asparaginyl-Phenylalanyl-Aspartate; Asparaginyl-Phenylalanyl-Cysteine; Asparaginyl-Tyrosyl-Glycine; Asparaginyl-Tyrosyl-Phenylalanine; Asparaginyl-Tyrosyl-Threonine; Asparaginyl-Alanyl-Arginine; Aspartyl-Asparaginyl-Glutamate; Aspartyl-Glutamate; Aspartyl-Glutamyl-Proline; Aspartyl-Glutamyl-Tryptophan; Aspartyl-Histidyl-Cysteine; Aspartyl-Histidyl-Proline; Aspartyl-Lysyl-Glutamate; Aspartyl-Lysyl-Histidine; Aspartyl-Methionyl-Aspartate; Aspartyl-Prolyl-Lysine; Aspartyl-Valyl-Asparagine; Cystyl-Asparaginyl-Methionine; Cystyl-Aspartyl-Phenylalanine; Cystyl-Cysteine; Cystyl-Glutaminyl-Methionine; Cystyl-Glutamyl-Histidine; Cystyl-Glutamyl-Tryptophan; Cystyl-Leucyl-Threonine; Cystyl-Seryl-Methionine; Cystyl-Tyrosyl-Asparagine; Glutaminyl-Asparaginyl-Glutamine; Glutaminyl-Histidyl-Histidine; Glutaminyl-Histidyl-Lysine; Glutaminyl-Lysyl-Lysine; Glutaminyl-Lysyl-Tryptophan; Glutaminyl-Prolyl-Glutamate; Glutaminyl-Tryptophanyl-Glutamate; Glutaminyl-Tyrosyl-Leucine; Glutaminyl-Arginyl-Leucine; Glutaminyl-Asparaginyl-Leucine; Glutamyl-Glutamate; Glutamyl-Isoleucyl-Lysine; Glutamyl-Leucine; Glutamyl-Methionine; Glutamyl-Methioninyl-Histidine; Glutamyl-Threonine; Glutamyl-Threonyl-Lysine; Glutamyl-Tryptophanyl-Alanine; Glycyl-Histidyl-Asparagine; Glycyl-Histidyl-Lysine; Glycyl-Lysyl-Cysteine; Glycyl-Lysyl-Phenylalanine; Glycyl-Tyrosyl-Lysine; Glycyl-Valyl-Histidine; Histidyl-Arginyl-Cysteine; Histidyl-Arginyl-Serine; Histidyl-Aspartate; Histidyl-Cystyl-Cysteine; Histidyl-Glutaminyl-Alanine; Histidyl-Glutamate; Histidyl-Glutamyl-Glutamine; Histidyl-Lysyl-Lysine; Histidyl-Histidyl-Lysine; Histidyl-Lysyl-Alanine; Histidyl-Lysyl-Glutamate; Histidyl-Lysyl-Isoleucine; Histidyl-Lysyl-Threonine; Histidyl-Lysyl-Valine; Histidyl-Methionine; Histidyl-Methionyl-Glutamine; Histidyl-Phenylalanyl-Arginine; Histidyl-Prolyl-Lysine; Histidyl-Tryptophanyl-Histidine; Isoleucyl-Arginyl-Isoleucine; Isoleucyl-Asparaginyl-Histidine.

Subsystem: Exchange/demand reactions